enc3 (ZFIN:ZDB-GENE-030131-5742)
Organism: Danio rerio
Type: Gene Ontology causal activity model

Annotated activities:
- enc3 acts causally upstream of or within determination of liver left/right asymmetry [mutant phenotype: PMID 23201577]
- enc3 acts causally upstream of or within determination of heart left/right asymmetry [mutant phenotype: PMID 23201577]